Possible Homo sapiens genes, matched automatically to the figure's text: C6, C5, C2, OGT, OGA

Caption: The hexosamine pathway. In panel A, the steps of the hexosamine pathway (HP) from frutose-6P to UDP-N-acetyl-glucosamine. Notice that glutamine (Gln), Acetyl-CoA and UTP are key substrates in this pathway. The rate-limiting step is catalyzed by glutamine:fructose-6P aminotransferase (GFAT). In panel B, a schematic representation of the structural changes during N-acetyl-glucosamine synthesis. The first reaction is the amination of fructose-6P (fructofuranose) to glucosamine-6P (glucopyranose). It is worth noting that, in step six, carbon 1 of glucopyranose binds to the hydroxyl of serine or threonine of the protein target. In fact, this is a reaction of O-linked β-N-acetylglucosaminylation, but for simplification, the nomenclature widely used is O-GlcNAcylation. However, this gives the wrong idea that linking occurs at the acyl group. It would be better to use NAGylation, since NAG is another (and the simplest) abbreviation of N-AcetylGlucosamine, found in some polymers. Herein, we will maintain the use of the term “O-GlcNAcylation.” Abbreviations: OGT, O-GlcNAc transferase; OGA, O-GlcNAcase; Pr, protein.
Paper: Glycolysis-Derived Compounds From Astrocytes That Modulate Synaptic Communication. Carlos-Alberto Gonçalves, et al. Front Neurosci. 2018;12:1035. PMC6351787, F5
Pathway figure: Hexosamine pathway
